a 3'-terminal ribonucleotide 3'-(5'-diphosphoguanosine)-RNA + a 5'-end dephospho-ribonucleoside-RNA = a ribonucleotidyl-ribonucleotide-RNA + GMP + H(+)
Rhea reaction RHEA:68092

Left side:
- a 3'-terminal ribonucleotide 3'-(5'-diphosphoguanosine)-RNA: GENERIC:17426; reactive part a 3'-terminal ribonucleotide 3'-(5'-diphosphoguanosine) residue (CHEBI:176907)
- a 5'-end dephospho-ribonucleoside-RNA: GENERIC:13936; reactive part 5'-end 5'-dephospho ribonucleotide residue (CHEBI:138284)
Right side:
- a ribonucleotidyl-ribonucleotide-RNA: GENERIC:17355; reactive part ribonucleotide-ribonucleotide residue (CHEBI:173118)
- GMP [guanosine 5'-monophosphate(2−)]: CHEBI:58115; formula C10H12N5O8P, charge -2; SMILES Nc1nc2c(ncn2[C@@H]2O[C@H](COP(=O)([O-])[O-])[C@@H](O)[C@H]2O)c(=O)[nH]1
- H(+) [hydron]: CHEBI:15378; formula H, charge 1; SMILES [H+]
Reaction SMILES (left to right): *[C@@H]1O[C@H](COP(*)(=O)[O-])[C@@H](OP(=O)([O-])OP(=O)([O-])OC[C@H]2O[C@@H](N3/C=N\C4=C3N=C(N)NC4=O)[C@H](O)[C@@H]2O)[C@H]1O.*O[C@H]1[C@@H](O)[C@H](*)O[C@@H]1CO>>*O[C@H]1[C@@H](O)[C@H](*)O[C@@H]1COP(=O)([O-])O[C@H]1[C@@H](O)[C@H](*)O[C@@H]1COP(*)(=O)[O-].NC1=NC2=C(N=CN2[C@@H]2O[C@H](COP(=O)([O-])[O-])[C@@H](O)[C@H]2O)C(=O)N1.[H+]
Status: approved, chemically balanced.
Cross-references: EcoCyc RXN-17910; MetaCyc RXN-17910
Comment: RHEA:68092 part of RHEA:68076 RHEA:68092 part of RHEA:68080

Enzymes curated in Swiss-Prot (13 proteins, 13 organisms):
- Caenorhabditis elegans: rtcb-1, RNA-splicing ligase rtcb-1 (P90838; physiological direction left-to-right; experimental; PMID:25366321, PMID:25429148)
- Homo sapiens (Human): RTCB, RNA-splicing ligase RTCB (Q9Y3I0; physiological direction left-to-right; experimental; PMID:24870230, PMID:38493148)
- Bos taurus (Bovine): RTCB, RNA-splicing ligase RTCB (Q5E9T9; physiological direction left-to-right; by similarity)
- Danio rerio (Zebrafish) (Brachydanio rerio): rtcb, RNA-splicing ligase RTCB (Q6NZS4; physiological direction left-to-right; by similarity)
- Drosophila melanogaster (Fruit fly): RtcB, RNA-splicing ligase RtcB (Q9VIW7; physiological direction left-to-right; by similarity)
- Macaca fascicularis (Crab-eating macaque) (Cynomolgus monkey): RTCB, RNA-splicing ligase RTCB (Q4R6X4; physiological direction left-to-right; by similarity)
- Mus musculus (Mouse): Rtcb, RNA-splicing ligase RTCB (Q99LF4; physiological direction left-to-right; by similarity)
- Papio anubis (Olive baboon): RTCB, RNA-splicing ligase RTCB (A9CB42; physiological direction left-to-right; by similarity)
- Plasmodium berghei (strain Anka): RTCB, RNA-splicing ligase RTCB (Q4YUZ9; physiological direction left-to-right; by similarity)
- Plasmodium falciparum (isolate 3D7): RTCB, RNA-splicing ligase RTCB (Q8IIU6; physiological direction left-to-right; by similarity)
- Rattus norvegicus (Rat): Rtcb, RNA-splicing ligase RTCB (Q6AYT3; physiological direction left-to-right; by similarity)
- Sus scrofa (Pig): RTCB, RNA-splicing ligase RTCB (Q19PY3; physiological direction left-to-right; by similarity)
- Xenopus tropicalis (Western clawed frog) (Silurana tropicalis): rtcb, RNA-splicing ligase RTCB (Q561P3; physiological direction left-to-right; by similarity)

Literature: PMID:24218597, PMID:21757685, PMID:26385509, PMID:26858100, PMID:22320833, PMID:21224389, PMID:22045815, PMID:22474365, PMID:22730297
